Aromatic-Amino-Acids (cpd22393) in ModelSEED biochemistry

formula C2H4NO2R, charge 0; SMILES *C([NH3+])C(=O)[O-]

Synonyms: an aromatic amino acid

MetaCyc Aromatic-Amino-Acids

Formed in:
- H2O <=> Aromatic-Amino-Acids (rxn18068, EC 3.4.17.15)
- Aromatic-amino-acid-esters <=> 2 Aromatic-Amino-Acids (rxn25093, EC 3.4.21.111)
- Aromatic-Amino-Acids [inside] <=> Aromatic-Amino-Acids [outside] (rxn29125)
- H2O + Aromatic-amino-acid-esters <=> 2 Aromatic-Amino-Acids (rxn43733, EC 3.4.21.111)
- H2O + Carboxypeptidase-A2-Substrates <=> Aromatic-Amino-Acids + Peptides-holder (rxn47420, EC 3.4.17.15)
Consumed in:
- 2-Oxoglutarate + Aromatic-Amino-Acids <=> L-Glutamate + Aromatic-Oxoacids (rxn17654, EC 2.6.1.57)
- Glyoxalate + Aromatic-Amino-Acids <=> Glycine + Aromatic-Oxoacids (rxn17656, EC 2.6.1.60)